Curated chemical-gene interactions, Comparative Toxicogenomics Database
Organism: Mus musculus

Interactions in context:
- the compound results in increased expression of and results in increased secretion of TGFB1 protein (PMID 28535995)
- the compound results in increased expression of and results in increased secretion of TNF protein (PMID 28535995)

Compound: koninginin A (MeSH C472987)
